Automatic matches of the figure's words to Homo sapiens gene names (unchecked): MAPK3, MAPK1, TRA, TRB, TRD, TRG, CD28, FOS, IL2

Caption: a Target gene induction may depend on the dynamics of signaling pathway activation, such as the duration, frequency, or area under the curve of pathway activity. In such cases, the signal-decoding circuitry may be thought of as a dynamic filter. b Target gene induction may also depend on the combination of pathways that are activated, such that signal decoding may be thought of as implementing a logic gate. c The induction of Fos protein is a canonical example of dynamic decoding, where sustained but not transient pulse of Erk results in protein accumulation. Erk-mediated regulation of FOS transcription, fos mRNA stability, and Fos protein stability is thought to mediate this response. d IL-2 induction by T cell stimulation and co-stimulation is thought to occur via combinatorial control. Neither TCR nor CD28 alone are sufficient for protein output but the two together allow for accumulation of IL-2 protein through a multi-step circuit.
Paper: Engineering combinatorial and dynamic decoders using synthetic immediate-early genes. Pavithran T. Ravindran, et al. Commun Biol. 2020;3:436. PMC7426417, Fig. 1
Pathway figure: Engineering combinatorial and dynamic decoders using synthetic immediate-early genes
